C1b-C4a:S4a+*-*+O4a:C1y-C1y
KEGG reaction class RC03604 (atom-type changes at the reaction centre, the different atoms and the matched atoms)

Substrate-product pairs:
- Sulfoquinovose / 6-Dehydro-D-glucose
- 6-Sulfo-alpha-D-quinovose / 6-Dehydro-D-glucose
- 6-Sulfo-beta-D-quinovose / 6-Dehydro-D-glucose

Reactions:
- Sulfoquinovose + Reduced FMN + Oxygen <=> 6-Dehydro-D-glucose + FMN + Sulfite + H2O (R13017)
- 6-Sulfo-alpha-D-quinovose + Reduced FMN + Oxygen <=> 6-Dehydro-D-glucose + FMN + Sulfite + H2O (R13569)
- 6-Sulfo-beta-D-quinovose + Reduced FMN + Oxygen <=> 6-Dehydro-D-glucose + FMN + Sulfite + H2O (R13570)
- Sulfoquinovose + Oxygen + 2-Oxoglutarate <=> 6-Dehydro-D-glucose + HSO3- + Succinate + CO2 + H+ (R13698)
- 6-Sulfo-alpha-D-quinovose + Oxygen + 2-Oxoglutarate <=> 6-Dehydro-D-glucose + HSO3- + Succinate + CO2 + H+ (R13723)
- 6-Sulfo-beta-D-quinovose + Oxygen + 2-Oxoglutarate <=> 6-Dehydro-D-glucose + HSO3- + Succinate + CO2 + H+ (R13724)

Pathways:
- Sulfoquinovose metabolism (rn00566)
- Metabolic pathways (rn01100)

Orthologs:
- sulfoquinovose monooxygenase [EC:1.14.14.181] (K26058)
- sulfoquinovose monooxygenase component [EC:1.5.1.42] (K28637)
- sulfoquinovose dioxygenase [EC:1.14.11.84] (K29133)
